Phex (MGI:MGI:107489)
GO-CAM causal activity model. Organism: Mus musculus.

Annotated activities:
- Phex acts causally upstream of or within organophosphate metabolic process [PMID 15843468]
- Phex acts causally upstream of or within bone mineralization [PMID 15843468]
- Phex acts causally upstream of or within odontogenesis [PMID 23174213]
Other statements:
- Phex (located in Golgi apparatus (part of osteoblast)) [PMID 11811562]
- Phex (located in endoplasmic reticulum (part of osteoblast)) [PMID 11811562]
- Phex (located in perinuclear region of cytoplasm (part of osteoblast)) [PMID 11811562]